SARS coronavirus main proteinase
EC 3.4.22.69
Class: Hydrolases > Acting on peptide bonds (peptidases) > Cysteine endopeptidases
Also called: 3cLpro; 3C-like protease; coronavirus 3C-like protease; Mpro; SARS 3C-like protease; SARS coronavirus 3CL protease; SARS coronavirus main peptidase; SARS coronavirus main protease; SARS-CoV 3CLpro enzyme; SARS-CoV main protease; SARS-CoV Mpro; severe acute respiratory syndrome coronavirus main protease

Reaction
* TSAVLQ!SGFRK-NH2 and SGVTFQ!GKFKK the two peptides corresponding to the two self-cleavage sites of the SARS 3C-like proteinase are the two most reactive peptide substrates. The enzyme exhibits a strong preference for substrates containing Gln at P1 position and Leu at P2 position.

Comment
* SARS coronavirus main protease is the key enzyme in SARS coronavirus replicase polyprotein processing. In peptidase family C30.

Orthologs
* SARS coronavirus 3C-like proteinase (nsp5, K25015)

History
* EC 3.4.22.69 created 2009

References
* Goetz DH et al. Substrate specificity profiling and identification of a new class of inhibitor for the major protease of the SARS coronavirus. Biochemistry 46:8744-52 (2007) PMID:17605471
* Fan K et al. Biosynthesis, purification, and substrate specificity of severe acute respiratory syndrome coronavirus 3C-like proteinase. J Biol Chem 279:1637-42 (2004) PMID:14561748
* Akaji K et al. Evaluation of peptide-aldehyde inhibitors using R188I mutant of SARS 3CL protease as a proteolysis-resistant mutant. Bioorg Med Chem 16:9400-8 (2008) PMID:18845442
